Lipopolysaccharide biosynthesis in Legionella pneumophila (strain Lens)

Class: Bacterial outer membrane biogenesis

Member: 2-dehydro-3-deoxyphosphooctonate aldolase, gene kdsA (lpl1191), UniProt Q5WXA7, EC 2.5.1.55
  D-arabinose 5-phosphate + phosphoenolpyruvate + H2O = 3-deoxy-alpha-D-manno-2-octulosonate-8-phosphate + phosphate [RHEA:14053]
  Location: Cytoplasm
  Evidence for the pathway: by sequence model
Member: 3-deoxy-manno-octulosonate cytidylyltransferase, gene kdsB (lpl1883), UniProt Q5WVD2, EC 2.7.7.38
  3-deoxy-alpha-D-manno-oct-2-ulosonate + CTP = CMP-3-deoxy-beta-D-manno-octulosonate + diphosphate [RHEA:23448]
  Location: Cytoplasm
  Function: Activates KDO (a required 8-carbon sugar) for incorporation into bacterial lipopolysaccharide in Gram-negative bacteria.
  Evidence for the pathway: by sequence model
